Glutamate metabolism in Escherichia coli W
Subsystem of iEC1364_W, a genome-scale metabolic model of Escherichia coli W. It holds 6 reactions and 11 genes.
The model file names no subsystems; reactions are grouped by the subsystem or pathway that their identifiers have in BiGG, VMH, KEGG or MetaCyc, so a group may be only a fragment of its pathway.

1. Glutaminase, EC 6.3.5.2, 4.3.3.6, 6.3.5.5, 1.4.7.1, 6.3.5.4, 3.5.1.2, 6.3.4.2, 1.4.1.13, 3.5.1.38
   L-Glutamine + H2O -> L-Glutamate + Ammonium  (periplasm)
   Genes: ansB
   Rhea 15892, 15889; KEGG R00256; MetaNetX MNXR100030

2. Glutamate Decarboxylase, EC 4.1.1.15
   L-Glutamate + H+ -> 4-Aminobutanoate + CO2  (cytosol)
   Genes: gadA or gadB
   Rhea 17787, 17785; KEGG R00261; MetaNetX MNXR95942

3. Glutamate dehydrogenase (NADP), EC 1.4.1.13, 1.4.1.3, 1.4.1.4
   L-Glutamate + H2O + Nicotinamide adenine dinucleotide phosphate <-> 2-Oxoglutarate + H+ + Nicotinamide adenine dinucleotide phosphate - reduced + Ammonium  (cytosol)
   Genes: gdhA
   Rhea 11613, 11614; KEGG R00248; MetaNetX MNXR100086

4. Glutamate synthase (NADPH), EC 1.4.1.13
   2-Oxoglutarate + L-Glutamine + H+ + Nicotinamide adenine dinucleotide phosphate - reduced -> 2 L-Glutamate + Nicotinamide adenine dinucleotide phosphate  (cytosol)
   Genes: gltB and gltD
   Rhea 15503, 15501; KEGG R00114; MetaNetX MNXR100291

5. Glutamine synthetase, EC 6.3.1.2
   ATP + L-Glutamate + Ammonium -> ADP + L-Glutamine + H+ + Phosphate  (cytosol)
   Genes: glnA or puuA
   Rhea 16172, 16171; KEGG R00253; MetaNetX MNXR100024

6. Glutaminase, EC 6.3.5.2, 4.3.3.6, 6.3.5.5, 1.4.7.1, 6.3.5.4, 3.5.1.2, 6.3.4.2, 1.4.1.13, 3.5.1.38
   L-Glutamine + H2O -> L-Glutamate + Ammonium  (cytosol)
   Genes: pabB or ybaS or yneH
   Rhea 15892, 15889; KEGG R00256; MetaNetX MNXR100030

Genes: gadA, gadB, gdhA, pabB, ybaS, yneH, ansB, gltB, gltD, glnA, puuA